tetramethylammonium
Mus musculus, Comparative Toxicogenomics Database, MeSH C027917

Interactions in context:
- tetramethylammonium inhibits the reaction [SLC22A27 protein alternative form results in increased uptake of Carnitine] (PMID 20332632)
